RHEA:73015: D-leucine(in) = D-leucine(out)

Left side:
- D-leucine [D-leucine zwitterion] (inside): CHEBI:143079; formula C6H13NO2, charge 0; SMILES CC(C)C[C@@H]([NH3+])C(=O)[O-]
Right side:
- D-leucine [D-leucine zwitterion] (outside): CHEBI:143079; formula C6H13NO2, charge 0; SMILES CC(C)C[C@@H]([NH3+])C(=O)[O-]
Reaction SMILES (left to right): CC(C)C[C@@H]([NH3+])C(=O)[O-]>>CC(C)C[C@@H]([NH3+])C(=O)[O-]
Status: approved, transport across a membrane, chemically balanced.

Enzymes curated in Swiss-Prot (2 proteins, 2 organisms):
- Homo sapiens (Human): SLC43A1, Large neutral amino acids transporter small subunit 3 (O75387; experimental; PMID:12930836)
- Mus musculus (Mouse): Slc43a1, Large neutral amino acids transporter small subunit 3 (Q8BSM7; by similarity)

Literature: PMID:12930836
